hypothetical protein (PA4629)

Organism: Pseudomonas aeruginosa PAO1
Location: Cytoplasmic Membrane

Gene Ontology:
Component: membrane